Pathway: lipoprotein biosynthesis (signal peptide cleavage)
Organism: Cupriavidus taiwanensis (strain DSM 17343 / BCRC 17206 / CCUG 44338 / CIP 107171 / LMG 19424 / R1) (Ralstonia taiwanensis (strain LMG 19424))

Class: Protein modification

Member: Lipoprotein signal peptidase, gene lspA (RALTA_A2522), UniProt B3R6E9, EC 3.4.23.36
  Release of signal peptides from bacterial membrane prolipoproteins. Hydrolyzes -Xaa-Yaa-Zaa-|-(S,diacylglyceryl)Cys-, in which Xaa is hydrophobic (preferably Leu), and Yaa (Ala or Ser) and Zaa (Gly or Ala) have small, neutral side chains.
  Location: Cell inner membrane; Multi-pass membrane protein
  Function: This protein specifically catalyzes the removal of signal peptides from prolipoproteins.
  Evidence for the pathway: by sequence model
